iECD_1391: Nucleotide Salvage Pathway
Organism: Escherichia coli BL21(DE3)
140 reactions and 77 genes.

1. 2',3'-cyclic-nucleotide phosphodiesterase (UMP) (periplasm), EC 3.1.4.16
   2',3'-Cyclic UMP + H2O → 3 UMP + H+  (periplasm)
   Genes: cpdB [ECD_04085]
   Rhea 27879, 27881; KEGG R03538; MetaNetX MNXR94723

2. 3'-nucleotidase (UMP) (periplasm), EC 3.1.3.6
   3 UMP + H2O → Phosphate + Uridine  (periplasm)
   Genes: cpdB [ECD_04085]
   Rhea 27891, 27890; KEGG R01877; MetaNetX MNXR94932

3. 2',3'-cyclic-nucleotide phosphodiesterase (CMP) (periplasm), EC 3.1.4.16
   2',3'-Cyclic CMP + H2O → 3 CMP + H+  (periplasm)
   Genes: cpdB [ECD_04085]
   Rhea 27882, 27884; KEGG R03929; MetaNetX MNXR94724

4. 3'-nucleotidase (CMP) (periplasm), EC 3.1.3.6
   3 CMP + H2O → Cytidine + Phosphate  (periplasm)
   Genes: cpdB [ECD_04085]
   Rhea 27895, 27897; KEGG R02370; MetaNetX MNXR94934

5. 2',3'-cyclic-nucleotide phosphodiesterase (AMP) (periplasm), EC 3.1.4.16
   2',3'-Cyclic AMP + H2O → 3 AMP + H+  (periplasm)
   Genes: cpdB [ECD_04085]
   Rhea 27886, 27887; KEGG R03537; MetaNetX MNXR94722

6. 3'-nucleotidase (AMP) (periplasm), EC 3.1.3.6
   3 AMP + H2O → Adenosine + Phosphate  (periplasm)
   Genes: cpdB [ECD_04085]
   Rhea 27901, 27899; KEGG R01562; MetaNetX MNXR94935

7. 2',3'-cyclic-nucleotide phosphodiesterase (GMP) (periplasm), EC 3.1.4.16
   2',3'-Cyclic GMP + H2O → Guanosine 3 phosphate + H+  (periplasm)
   Genes: cpdB [ECD_04085]
   Rhea 27858, 27860; KEGG R05135; MetaNetX MNXR94725

8. 3'-nucleotidase (GMP) (periplasm), EC 3.1.3.6
   Guanosine 3 phosphate + H2O → Guanosine + Phosphate  (periplasm)
   Genes: cpdB [ECD_04085]
   Rhea 27864, 27865; KEGG R02148; MetaNetX MNXR94936

9. Adenylate kinase, EC 2.7.4.3
   AMP + ATP ⇌ 2 ADP  (cytosol)
   Genes: adk [ECD_00425]
   Rhea 12975, 12973; KEGG R00127; MetaNetX MNXR95450

10. Adentylate kinase (GTP), EC 2.7.4.10, 2.7.4.4
   AMP + GTP ⇌ ADP + GDP  (cytosol)
   Genes: adk [ECD_00425]
   Rhea 29865, 29863; MetaNetX MNXR95452

11. Adenylate cyclase, EC 4.6.1.1
   ATP → CAMP + Diphosphate  (cytosol)
   Genes: cyaA [ECD_03681]
   Rhea 15389, 15390; KEGG R00089; MetaNetX MNXR95444

12. 3',5'-cyclic-nucleotide phosphodiesterase, EC 3.1.4.53, 3.1.4.17
   CAMP + H2O → AMP + H+  (cytosol)
   Genes: dos [ECD_01447]
   Rhea 25278, 25280; KEGG R00191; MetaNetX MNXR95886

13. ADPribose diphosphatase, EC 3.6.1.13
   ADPribose + H2O → AMP + 2 H+ + Alpha-D-Ribose 5-phosphate  (cytosol)
   Genes: yrfE [ECD_03249] or yqiE [ECD_02906]
   MetaNetX MNXR95480

14. AMP nucleosidase, EC 3.2.2.4
   AMP + H2O → Adenine + Alpha-D-Ribose 5-phosphate  (cytosol)
   Genes: amn [ECD_01894]
   MetaNetX MNXR95827

15. Adenine deaminase, EC 3.5.4.2
   Adenine + H2O + H+ → Hypoxanthine + Ammonium  (cytosol)
   Genes: ade [ECD_03549]
   Rhea 23690, 23689; KEGG R01244; MetaNetX MNXR95443

16. Hypoxanthine dehydrogenase, EC 1.17.1.4
   H2O + Hypoxanthine + NAD+ → H+ + NADH + Xanthine  (cytosol)
   Genes: xdhA [ECD_02699] and xdhB [ECD_02700] and xdhC [ECD_02701]
   Rhea 24671, 24672; KEGG R01768; MetaNetX MNXR100747

17. Xanthine dehydrogenase, EC 1.17.1.4
   H2O + NAD+ + Xanthine → H+ + NADH + Urate  (cytosol)
   Genes: xdhA [ECD_02699] and xdhB [ECD_02700] and xdhC [ECD_02701]
   Rhea 16669, 16670; KEGG R02103; MetaNetX MNXR105225

18. Xanthine phosphoribosyltransferase, EC 2.4.2.8, 2.4.2.22
   5-Phospho-alpha-D-ribose 1-diphosphate + Xanthine → Diphosphate + Xanthosine 5'-phosphate  (cytosol)
   Genes: gpt [ECD_00233]
   Rhea 10800, 10803; KEGG R02142; MetaNetX MNXR105243

19. 5'-nucleotidase (XMP), EC 3.1.3.5
   H2O + Xanthosine 5'-phosphate → Phosphate + Xanthosine  (cytosol)
   Genes: surE [ECD_02594]
   Rhea 28532, 28530; KEGG R02719; MetaNetX MNXR102029

20. Xanthosine hydrolase, EC 3.2.2.1
   H2O + Xanthosine → D-Ribose + Xanthine  (cytosol)
   Genes: rihC [ECD_00034]
   Rhea 27994, 27995; KEGG R02143; MetaNetX MNXR105245

21. Purine-nucleoside phosphorylase (Xanthosine), EC 2.4.2.1, 2.4.2.-
   Phosphate + Xanthosine ⇌ Alpha-D-Ribose 1-phosphate + Xanthine  (cytosol)
   Genes: xapA
   Rhea 27639, 27638; KEGG R02297; MetaNetX MNXR103349

22. Purine-nucleoside phosphorylase (Adenosine), EC 2.4.2.1
   Adenosine + Phosphate ⇌ Adenine + Alpha-D-Ribose 1-phosphate  (cytosol)
   Genes: deoD [ECD_04260]
   Rhea 27644, 27645; KEGG R01561; MetaNetX MNXR103343

23. Adenine phosphoribosyltransferase, EC 2.4.2.8, 2.4.2.7
   Adenine + 5-Phospho-alpha-D-ribose 1-diphosphate → AMP + Diphosphate  (cytosol)
   Genes: apt [ECD_00420]
   Rhea 16610, 16612; KEGG R00190; MetaNetX MNXR95482

24. Purine-nucleoside phosphorylase (Deoxyadenosine), EC 2.4.2.1
   Deoxyadenosine + Phosphate ⇌ 2-Deoxy-D-ribose 1-phosphate + Adenine  (cytosol)
   Genes: deoD [ECD_04260]
   Rhea 27743, 27742; KEGG R02557; MetaNetX MNXR103344

25. Deoxyuridine phosphorylase, EC 2.4.2.3, 2.4.2.1, 2.4.2.4, 2.4.2.2
   Deoxyuridine + Phosphate ⇌ 2-Deoxy-D-ribose 1-phosphate + Uracil  (cytosol)
   Genes: deoA [ECD_04258] or deoD [ECD_04260]
   Rhea 22825, 22824; KEGG R02484; MetaNetX MNXR97818

26. Purine-nucleoside phosphorylase (Deoxyguanosine), EC 2.4.2.1, 2.4.2.4
   Deoxyguanosine + Phosphate ⇌ 2-Deoxy-D-ribose 1-phosphate + Guanine  (cytosol)
   Genes: deoD [ECD_04260]
   Rhea 27741, 27738; KEGG R01969; MetaNetX MNXR103346

27. Purine-nucleoside phosphorylase (Deoxyinosine), EC 2.4.2.1, 2.4.2.4
   Deoxyinosine + Phosphate ⇌ 2-Deoxy-D-ribose 1-phosphate + Hypoxanthine  (cytosol)
   Genes: deoD [ECD_04260]
   Rhea 27750, 27751; KEGG R02748; MetaNetX MNXR103348

28. Thymidine phosphorylase, EC 2.4.2.4, 2.4.2.2
   Phosphate + Thymidine ⇌ 2-Deoxy-D-ribose 1-phosphate + Thymine  (cytosol)
   Genes: deoA [ECD_04258]
   Rhea 16040, 16038; KEGG R01570; MetaNetX MNXR104887

29. Hypoxanthine phosphoribosyltransferase (Hypoxanthine), EC 2.4.2.8
   Hypoxanthine + 5-Phospho-alpha-D-ribose 1-diphosphate → IMP + Diphosphate  (cytosol)
   Genes: gpt [ECD_00233] or hpt [ECD_00124]
   Rhea 17976, 17974; KEGG R01132; MetaNetX MNXR100752

30. 5'-nucleotidase (IMP), EC 3.1.3.5, 3.1.3.99
   H2O + IMP → Inosine + Phosphate  (cytosol)
   Genes: surE [ECD_02594]
   Rhea 27721, 27718; KEGG R01126; MetaNetX MNXR102030

31. Inosine hydrolase, EC 3.2.2.8, 3.2.2.2, 3.2.2.1
   H2O + Inosine → Hypoxanthine + D-Ribose  (cytosol)
   Genes: rihC [ECD_00034]
   Rhea 16658, 16657; KEGG R01770; MetaNetX MNXR100844

32. Purine-nucleoside phosphorylase (Inosine), EC 2.4.2.15, 2.4.2.1
   Inosine + Phosphate ⇌ Hypoxanthine + Alpha-D-Ribose 1-phosphate  (cytosol)
   Genes: deoD [ECD_04260]
   Rhea 27649, 27647; KEGG R01863; MetaNetX MNXR103347

33. Purine-nucleoside phosphorylase (Guanosine), EC 2.4.2.15, 2.4.2.1
   Guanosine + Phosphate ⇌ Guanine + Alpha-D-Ribose 1-phosphate  (cytosol)
   Genes: deoD [ECD_04260]
   Rhea 13236, 13234; KEGG R02147; MetaNetX MNXR103345

34. Guanine deaminase, EC 3.5.4.3
   Guanine + H2O + H+ → Ammonium + Xanthine  (cytosol)
   Genes: guaD [ECD_02716]
   Rhea 14665, 14667; KEGG R01676; MetaNetX MNXR100464

35. Guanine phosphoribosyltransferase, EC 2.4.2.8, 2.4.2.7, 2.4.2.22
   Guanine + 5-Phospho-alpha-D-ribose 1-diphosphate → GMP + Diphosphate  (cytosol)
   Genes: gpt [ECD_00233] or hpt [ECD_00124]
   Rhea 25427, 25426; KEGG R01229; MetaNetX MNXR100409

36. Guanylate kinase (GMP:ATP), EC 2.7.4.8
   ATP + GMP ⇌ ADP + GDP  (cytosol)
   Genes: gmk [ECD_03505]
   Rhea 20783, 20782; KEGG R00332; MetaNetX MNXR100144

37. 5'-nucleotidase (GMP), EC 3.1.3.5
   GMP + H2O → Guanosine + Phosphate  (cytosol)
   Genes: surE [ECD_02594]
   Rhea 27715, 27716; KEGG R01227; MetaNetX MNXR100381

38. Guanosine kinase, EC 2.7.1.73
   ATP + Guanosine → ADP + GMP + H+  (cytosol)
   Genes: gsk [ECD_00428]
   Rhea 27711, 27710; KEGG R01228; MetaNetX MNXR100432

39. Pyrimidine-nucleoside phosphorylase (uracil), EC 2.4.2.3, 2.4.2.2
   Phosphate + Uridine ⇌ Alpha-D-Ribose 1-phosphate + Uracil  (cytosol)
   Genes: udp [ECD_03718]
   Rhea 24391, 24388; KEGG R01876; MetaNetX MNXR103377

40. Dihydrouracil dehydrogenase (NAD), EC 1.3.1.1
   5,6-dihydrouracil + NAD+ ⇌ H+ + NADH + Uracil  (cytosol)
   Genes: yeiA [ECD_02076] and yeiT [ECD_02075]
   Rhea 20189, 20192; KEGG R00977; MetaNetX MNXR97816

41. Pyrimidine oxygenase
   H+ + NADH + O2 + Uracil → NAD+ + Ureidoacrylate peracid  (cytosol)
   Genes: ycdM [ECD_01015] and ycdH [ECD_01010]
   MetaNetX MNXR103383

42. Peroxyureidoacrylate hydrolase, EC 3.5.1.110
   H2O + Ureidoacrylate peracid → Carbamate + H+ + Peroxyaminoacrylate  (cytosol)
   Genes: ycdL [ECD_01014]
   Rhea 31592, 31594; KEGG R09947; MetaNetX MNXR105143

43. Carbamate deaminase, EC 4.2.1.104, 3.5.1.110
   Carbamate + 2 H+ → CO2 + Ammonium  (cytosol)
   Genes: none (spontaneous)
   Rhea 15652, 15651; KEGG R07316; MetaNetX MNXR96481

44. Peroxyaminoacrylate reductase
   NADH + Peroxyaminoacrylate → 3-Aminoacrylate + H2O + NAD+  (cytosol)
   Genes: ycdK [ECD_01013]
   MetaNetX MNXR103056

45. 3-aminoacrylate hydrolase, EC 3.5.1.-
   3-Aminoacrylate + H2O + H+ → Malonate semialdehyde + Ammonium  (cytosol)
   Genes: ycdJ [ECD_01012]
   Rhea 34948, 34947; KEGG R09983; MetaNetX MNXR94854

46. Malonic semialdehyde reductase, EC 1.1.1.298, 1.1.1.-
   H+ + Malonate semialdehyde + NADPH → 3-Hydroxypropanoate + NADP+  (cytosol)
   Genes: ycdI [ECD_01011] or ydfG [ECD_01498]
   Rhea 26439, 26438; KEGG R09289; MetaNetX MNXR101737

47. Uracil phosphoribosyltransferase, EC 2.4.2.9
   5-Phospho-alpha-D-ribose 1-diphosphate + Uracil → Diphosphate + UMP  (cytosol)
   Genes: upp [ECD_02390]
   Rhea 13018, 13019; KEGG R00966; MetaNetX MNXR105142

48. 5'-nucleotidase (UMP), EC 3.1.3.5
   H2O + UMP → Phosphate + Uridine  (cytosol)
   Genes: surE [ECD_02594] or yjjG [ECD_04249]
   Rhea 29362, 29360; KEGG R00963; MetaNetX MNXR102032

49. Uridine kinase (GTP:Uridine), EC 2.7.1.48
   GTP + Uridine → GDP + H+ + UMP  (cytosol)
   Genes: udk [ECD_01972]
   Rhea 27650, 27651; KEGG R00968; MetaNetX MNXR105163

50. UMP kinase, EC 2.7.4.4, 2.7.4.22, 2.7.4.14
   ATP + UMP ⇌ ADP + UDP  (cytosol)
   Genes: cmk [ECD_00914] or pyrH [ECD_00169]
   Rhea 24400, 24402; KEGG R00158; MetaNetX MNXR105118

51. Insosine kinase, EC 2.7.1.73
   ATP + Inosine → ADP + H+ + IMP  (cytosol)
   Genes: gsk [ECD_00428]
   Rhea 21142, 21143; KEGG R01131; MetaNetX MNXR100845

52. Ap4A synthetase, EC 2.7.7
   2 ATP + H+ → P1,P4-Bis(5'-adenosyl) tetraphosphate + Diphosphate  (cytosol)
   Genes: lysU [ECD_04000]
   Rhea 34936, 34935; MetaNetX MNXR95858

53. Ap4A hydrolase, EC 3.6.1.41
   P1,P4-Bis(5'-adenosyl) tetraphosphate + H2O → 2 ADP + 2 H+  (cytosol)
   Genes: apaH [ECD_00053]
   Rhea 24254, 24253; KEGG R00125; MetaNetX MNXR95856

54. Ap5A hydrolase, EC 3.6.1.61
   P1,P5-Bis(5'-adenosyl) pentaphosphate + H2O → ADP + ATP + 2 H+  (cytosol)
   Genes: apaH [ECD_00053]
   Rhea 30528, 30530; KEGG R09880; MetaNetX MNXR95859

55. ATP amine hydrolysis (spontaneous), EC 3.5.4.17, 3.5.4.18
   ATP + H2O + H+ → ITP + Ammonium  (cytosol)
   Genes: none (spontaneous)
   Rhea 13038, 13040; KEGG R00088; MetaNetX MNXR96130

56. Adentylate kinase (ITP)
   AMP + ITP ⇌ ADP + IDP  (cytosol)
   Genes: adk [ECD_00425]
   Rhea 29868, 29870; MetaNetX MNXR95453

57. Nucleoside-triphosphatase (ITP), EC 3.6.1.5
   H2O + ITP → H+ + IDP + Phosphate  (cytosol)
   Genes: yjeQ [ECD_04031] or yjjX [ECD_04270]
   Rhea 28331, 28332; KEGG R00719; MetaNetX MNXR100892

58. Nucleoside triphosphate pyrophosphorylase (itp), EC 3.6.1.8, 3.6.1.-, 3.6.1.9
   H2O + ITP → H+ + IMP + Diphosphate  (cytosol)
   Genes: yggV [ECD_02784]
   Rhea 29399, 29402; KEGG R00720; MetaNetX MNXR102056

59. CMP nucleosidase, EC 3.2.2.10
   CMP + H2O → Cytosine + Alpha-D-Ribose 5-phosphate  (cytosol)
   MetaNetX MNXR96804

60. Cytosine deaminase, EC 3.5.4.1
   Cytosine + H2O + H+ → Ammonium + Uracil  (cytosol)
   Genes: codA [ECD_00291]
   Rhea 20605, 20606; KEGG R00974; MetaNetX MNXR96927

61. Cytidylate kinase (CMP), EC 2.7.4.25, 2.7.4.14
   ATP + CMP ⇌ ADP + CDP  (cytosol)
   Genes: cmk [ECD_00914]
   Rhea 11603, 11601; KEGG R00512; MetaNetX MNXR97047

62. Nucleoside-diphosphate kinase (ATP:CDP), EC 2.7.4.6
   ATP + CDP ⇌ ADP + CTP  (cytosol)
   Genes: ndk [ECD_02410] or adk [ECD_00425]
   Rhea 25240, 25239; KEGG R00570; MetaNetX MNXR101936

63. Nucleoside-triphosphatase (CTP), EC 3.6.1.5, 3.6.1.15
   CTP + H2O → CDP + H+ + Phosphate  (cytosol)
   Genes: yjeQ [ECD_04031]
   Rhea 29389, 29387; KEGG R00569; MetaNetX MNXR102045

64. Ribonucleoside-diphosphate reductase (CDP), EC 1.17.4.1
   CDP + Reduced thioredoxin → DCDP + H2O + Oxidized thioredoxin  (cytosol)
   Genes: ((nrdA [ECD_02160] and nrdB [ECD_02161]) and trxA [ECD_03659]) or ((nrdA [ECD_02160] and nrdB [ECD_02161]) and trxC [ECD_02476])
   KEGG R02024; MetaNetX MNXR104064

65. Cytidylate kinase (dCMP), EC 2.7.4.13, 2.7.4.14, 2.7.4.25
   ATP + DCMP ⇌ ADP + DCDP  (cytosol)
   Genes: cmk [ECD_00914]
   Rhea 25096, 25094; KEGG R01665; MetaNetX MNXR97053

66. Nucleoside-diphosphate kinase (ATP:dCDP), EC 2.7.4.6
   ATP + DCDP ⇌ ADP + DCTP  (cytosol)
   Genes: adk [ECD_00425] or ndk [ECD_02410]
   Rhea 27678, 27681; KEGG R02326; MetaNetX MNXR101939

67. DCTP deaminase, EC 3.5.4.13
   DCTP + H2O + H+ → DUTP + Ammonium  (cytosol)
   Genes: dcd [ECD_01971]
   Rhea 22683, 22681; KEGG R02325; MetaNetX MNXR97201

68. DUTP diphosphatase, EC 3.6.1.-, 3.6.1.23, 3.6.1.9
   DUTP + H2O → DUMP + H+ + Diphosphate  (cytosol)
   Genes: dut [ECD_03497] or yfaO [ECD_02177]
   Rhea 10251, 10249; KEGG R02100; MetaNetX MNXR97822

69. 5'-nucleotidase (dUMP), EC 3.1.3.5, 3.1.3.89
   DUMP + H2O → Deoxyuridine + Phosphate  (cytosol)
   Genes: yfbR [ECD_02216] or surE [ECD_02594] or yjjG [ECD_04249]
   Rhea 29358, 29355; KEGG R02102; MetaNetX MNXR102028

70. Deoxyuridine kinase (ATP:Deoxyuridine), EC 2.7.1.145, 2.7.1.21
   ATP + Deoxyuridine → ADP + DUMP + H+  (cytosol)
   Genes: tdk [ECD_01214]
   Rhea 28209, 28206; KEGG R02099; MetaNetX MNXR97817

71. Thymidylate synthase, EC 2.1.1.45
   DUMP + 5,10-Methylenetetrahydrofolate → 7,8-Dihydrofolate + DTMP  (cytosol)
   Genes: thyA [ECD_02675]
   Rhea 12106, 12104; KEGG R02101; MetaNetX MNXR104889

72. DTMP kinase, EC 2.7.4.13, 2.7.4.12, 2.7.4.9
   ATP + DTMP ⇌ ADP + DTDP  (cytosol)
   Genes: tmk [ECD_01094]
   Rhea 13520, 13518; KEGG R02094; MetaNetX MNXR97804

73. Nucleoside-diphosphate kinase (ATP:dTDP), EC 2.7.4.6
   ATP + DTDP ⇌ ADP + DTTP  (cytosol)
   Genes: adk [ECD_00425] or ndk [ECD_02410]
   Rhea 27682, 27684; KEGG R02093; MetaNetX MNXR101937

74. Nucleoside triphosphate pyrophosphorylase (dttp), EC 3.6.1.19, 3.6.1.9
   DTTP + H2O → DTMP + H+ + Diphosphate  (cytosol)
   Genes: mazG [ECD_02626] or yfaO [ECD_02177]
   Rhea 28537, 28534; KEGG R11323; MetaNetX MNXR97809

75. 5'-nucleotidase (dTMP), EC 3.1.3.35, 3.1.3.89, 3.1.3.5
   DTMP + H2O → Phosphate + Thymidine  (cytosol)
   Genes: yfbR [ECD_02216] or surE [ECD_02594] or yjjG [ECD_04249]
   Rhea 11081, 11083; KEGG R01569; MetaNetX MNXR102035

76. Thymidine kinase (ATP:thymidine), EC 2.7.1.145, 2.7.1.21
   ATP + Thymidine → ADP + DTMP + H+  (cytosol)
   Genes: tdk [ECD_01214]
   Rhea 19130, 19132; KEGG R01567; MetaNetX MNXR104885

77. Uridylate kinase (dUMP), EC 2.7.4.13, 2.7.4.4, 2.7.4.9
   ATP + DUMP ⇌ ADP + DUDP  (cytosol)
   Genes: pyrH [ECD_00169]
   Rhea 30658, 30655; KEGG R02098; MetaNetX MNXR105160

78. Nucleoside-diphosphate kinase (ATP:dUDP), EC 2.7.4.6
   ATP + DUDP ⇌ ADP + DUTP  (cytosol)
   Genes: ndk [ECD_02410] or adk [ECD_00425]
   Rhea 28584, 28583; KEGG R02331; MetaNetX MNXR101938

79. Nucleoside triphosphate pyrophosphorylase (dctp), EC 3.6.1.9, 3.6.1.12, 3.6.1.65
   DCTP + H2O → DCMP + H+ + Diphosphate  (cytosol)
   Genes: mazG [ECD_02626] or yfaO [ECD_02177] or nudG [ECD_01728]
   Rhea 22637, 22636; KEGG R01668; MetaNetX MNXR97203

80. 5'-nucleotidase (dCMP), EC 3.1.3.5, 3.1.3.89
   DCMP + H2O → Deoxycytidine + Phosphate  (cytosol)
   Genes: surE [ECD_02594] or yfbR [ECD_02216]
   Rhea 29364, 29365; KEGG R01664; MetaNetX MNXR102033

81. Deoxycytidine deaminase, EC 3.5.4.5
   Deoxycytidine + H2O + H+ → Deoxyuridine + Ammonium  (cytosol)
   Genes: cdd [ECD_02072]
   Rhea 13436, 13434; KEGG R02485; MetaNetX MNXR97207

82. Ribonucleoside-diphosphate reductase (CDP) (glutaredoxin)
   CDP + Glutaredoxin (reduced) → DCDP + Glutaredoxin (oxidized) + H2O  (cytosol)
   Genes: (grxA [ECD_00854] and (nrdE [ECD_02531] and nrdF [ECD_02532])) or (grxC [ECD_03468] and (nrdE [ECD_02531] and nrdF [ECD_02532])) or (ydhD [ECD_01624] and (nrdE [ECD_02531] and nrdF [ECD_02532])) or (grxB [ECD_01060] and (nrdE [ECD_02531] and nrdF [ECD_02532]))
   MetaNetX MNXR104065

83. Nucleoside triphosphate pyrophosphorylase (ctp), EC 3.6.1.8, 3.6.1.9, 3.6.1.65
   CTP + H2O → CMP + H+ + Diphosphate  (cytosol)
   Genes: nudG [ECD_01728] or mazG [ECD_02626]
   Rhea 27765, 27763; KEGG R00515; MetaNetX MNXR102053

84. Ribonucleoside-triphosphate reductase (CTP) (flavodoxin)
   CTP + 2 Flavodoxin reduced + 2 H+ → DCTP + 2 Flavodoxin semi oxidized + H2O  (cytosol)
   Genes: (fldA [ECD_00641] and fpr [ECD_03809] and nrdD [ECD_04106] and nrdG [ECD_04105]) or (fldB [ECD_02727] and fpr [ECD_03809] and nrdD [ECD_04106] and nrdG [ECD_04105]) or (fldA [ECD_00641] and nrdD [ECD_04106]) or (fldB [ECD_02727] and nrdD [ECD_04106])
   MetaNetX MNXR104078

85. GTP amine hydrolysis (spontaneous)
   GTP + H2O + H+ → Ammonium + XTP  (cytosol)
   Genes: none (spontaneous)
   MetaNetX MNXR100459

86. Nucleoside-triphosphatase (XTP), EC 3.6.1
   H2O + XTP → H+ + Phosphate + XDP  (cytosol)
   Genes: yjjX [ECD_04270]
   Rhea 28406, 28409; MetaNetX MNXR102041

87. Nucleoside triphosphate pyrophosphorylase (xtp), EC 3.6.1.66, 3.6.1.-
   H2O + XTP → H+ + Diphosphate + Xanthosine 5'-phosphate  (cytosol)
   Genes: yggV [ECD_02784]
   Rhea 28613, 28610; KEGG R02720; MetaNetX MNXR102051

88. Guanylate cyclase, EC 4.6.1.2, 4.6.1.1
   GTP → 3',5'-Cyclic GMP + Diphosphate  (cytosol)
   Rhea 13668, 13667; KEGG R00434; MetaNetX MNXR100463

89. 3',5'-cyclic-nucleotide phosphodiesterase, EC 3.1.4.35, 3.1.4.17
   3',5'-Cyclic GMP + H2O → GMP + H+  (cytosol)
   Genes: dos [ECD_01447]
   Rhea 16957, 16958; KEGG R01234; MetaNetX MNXR100078

90. Gp4G hydrolase
   P1,P4-Bis(5'-guanosyl) tetraphosphate + H2O → 2 GDP + 2 H+  (cytosol)
   Genes: apaH [ECD_00053]
   Rhea 30204, 30205; MetaNetX MNXR100398

91. Nucleoside-diphosphate kinase (ATP:GDP), EC 2.7.4.6
   ATP + GDP ⇌ ADP + GTP  (cytosol)
   Genes: adk [ECD_00425] or ndk [ECD_02410]
   Rhea 27689, 27686; KEGG R00330; MetaNetX MNXR96119

92. Nucleoside-diphosphate kinase (ATP:UDP), EC 2.7.4.6
   ATP + UDP ⇌ ADP + UTP  (cytosol)
   Genes: adk [ECD_00425] or ndk [ECD_02410]
   Rhea 25101, 25098; KEGG R00156; MetaNetX MNXR101935

93. Nucleoside triphosphate pyrophosphorylase (utp), EC 3.6.1.8, 3.6.1.9
   H2O + UTP → H+ + Diphosphate + UMP  (cytosol)
   Genes: mazG [ECD_02626]
   Rhea 29397, 29398; KEGG R00662; MetaNetX MNXR102055

94. Ribonucleoside-triphosphate reductase (UTP) (flavodoxin)
   2 Flavodoxin reduced + 2 H+ + UTP → DUTP + 2 Flavodoxin semi oxidized + H2O  (cytosol)
   Genes: (fldA [ECD_00641] and fpr [ECD_03809] and nrdD [ECD_04106] and nrdG [ECD_04105]) or (fldB [ECD_02727] and fpr [ECD_03809] and nrdD [ECD_04106] and nrdG [ECD_04105]) or (fldA [ECD_00641] and nrdD [ECD_04106]) or (fldB [ECD_02727] and nrdD [ECD_04106])
   MetaNetX MNXR104081

95. 5'-nucleotidase (CMP), EC 3.1.3.5, 3.1.3.91
   CMP + H2O → Cytidine + Phosphate  (periplasm)
   Genes: ushA [ECD_00431] or aphA [ECD_03927]
   Rhea 29370, 29368; KEGG R00511; MetaNetX MNXR102034

96. 5'-nucleotidase (dTMP), EC 3.1.3.35, 3.1.3.89, 3.1.3.5
   DTMP + H2O → Phosphate + Thymidine  (periplasm)
   Genes: ushA [ECD_00431] or aphA [ECD_03927]
   Rhea 11081, 11083; KEGG R01569; MetaNetX MNXR102035

97. 5'-nucleotidase (dAMP), EC 3.1.3.5, 3.1.3.89
   DAMP + H2O → Deoxyadenosine + Phosphate  (periplasm)
   Genes: ushA [ECD_00431] or aphA [ECD_03927]
   Rhea 29371, 29374; KEGG R02088; MetaNetX MNXR102036

98. Nicotinate-nucleotide adenylyltransferase, EC 2.7.7.18, 2.7.7.1
   ATP + H+ + Nicotinate D-ribonucleotide ⇌ Deamino-NAD+ + Diphosphate  (cytosol)
   Genes: nadD [ECD_00608]
   Rhea 22863, 22861; KEGG R03005; MetaNetX MNXR101978

99. 5'-nucleotidase (AMP), EC 3.1.3.5
   AMP + H2O → Adenosine + Phosphate  (cytosol)
   Genes: surE [ECD_02594]
   Rhea 29376, 29378; KEGG R00183; MetaNetX MNXR102037

100. Adenosine deaminase, EC 3.5.4.4
   Adenosine + H2O + H+ → Inosine + Ammonium  (cytosol)
   Genes: add [ECD_01592]
   Rhea 24411, 24408; KEGG R01560; MetaNetX MNXR95432

101. Adenosine kinase, EC 2.7.1.74, 2.7.1.20
   Adenosine + ATP → ADP + AMP + H+  (cytosol)
   Genes: adk [ECD_00425]
   Rhea 20827, 20824; KEGG R00185; MetaNetX MNXR95456

102. 5'-nucleotidase (AMP), EC 3.1.3.5
   AMP + H2O → Adenosine + Phosphate  (periplasm)
   Genes: ushA [ECD_00431] or aphA [ECD_03927]
   Rhea 29376, 29378; KEGG R00183; MetaNetX MNXR102037

103. 5'-nucleotidase (dGMP), EC 3.1.3.5, 3.1.3.89
   DGMP + H2O → Deoxyguanosine + Phosphate  (periplasm)
   Genes: ushA [ECD_00431] or aphA [ECD_03927]
   Rhea 29382, 29380; KEGG R01968; MetaNetX MNXR102038

104. 5'-nucleotidase (GMP), EC 3.1.3.5
   GMP + H2O → Guanosine + Phosphate  (periplasm)
   Genes: ushA [ECD_00431] or aphA [ECD_03927]
   Rhea 27715, 27716; KEGG R01227; MetaNetX MNXR100381

105. Nucleoside-triphosphatase (GTP), EC 3.6.1.5, 3.6.5.5, 3.6.1.15, 3.6.5.3, 3.6.5.1, 3.6.5.2, 3.6.5.6, 3.6.5.4
   GTP + H2O → GDP + H+ + Phosphate  (cytosol)
   Genes: yjeQ [ECD_04031]
   Rhea 19669, 19671; KEGG R00335; MetaNetX MNXR102043

106. Nucleoside-triphosphatase (GTP) (periplasm), EC 3.6.1.5, 3.6.5.5, 3.6.1.15, 3.6.5.3, 3.6.5.1, 3.6.5.2, 3.6.5.6, 3.6.5.4
   GTP + H2O → GDP + H+ + Phosphate  (periplasm)
   Genes: appA [ECD_00983]
   Rhea 19669, 19671; KEGG R00335; MetaNetX MNXR102043

107. Nucleoside triphosphate pyrophosphorylase (gtp), EC 3.6.1.8, 3.6.1.-, 3.6.1.9
   GTP + H2O → GMP + H+ + Diphosphate  (cytosol)
   Genes: mutT [ECD_00100] or mazG [ECD_02626]
   Rhea 29391, 29392; KEGG R00426; MetaNetX MNXR102052

108. Nucleoside triphosphate pyrophosphorylase (atp), EC 3.6.1.8, 3.6.1.9
   ATP + H2O → AMP + H+ + Diphosphate  (cytosol)
   Genes: mazG [ECD_02626]
   Rhea 14248, 14247; KEGG R00087; MetaNetX MNXR102054

109. 5'-nucleotidase (XMP), EC 3.1.3.5
   H2O + Xanthosine 5'-phosphate → Phosphate + Xanthosine  (periplasm)
   Genes: ushA [ECD_00431] or aphA [ECD_03927]
   Rhea 28532, 28530; KEGG R02719; MetaNetX MNXR102029

110. 5'-nucleotidase (IMP), EC 3.1.3.5, 3.1.3.99
   H2O + IMP → Inosine + Phosphate  (periplasm)
   Genes: ushA [ECD_00431] or aphA [ECD_03927]
   Rhea 27721, 27718; KEGG R01126; MetaNetX MNXR102030

111. Nucleoside triphosphate tripolyhydrolase
   GTP + H2O → Guanosine + Inorganic triphosphate  (cytosol)
   Genes: dgt [ECD_00159]
   Rhea 30562, 30559; MetaNetX MNXR102058

112. 5'-nucleotidase (dIMP) (periplasm)
   DIMP C10H12N4O7P + H2O → Deoxyinosine + Phosphate  (periplasm)
   Genes: ushA [ECD_00431] or aphA [ECD_03927]
   Rhea 29386, 29384; MetaNetX MNXR102031

113. 5'-nucleotidase (dUMP), EC 3.1.3.5, 3.1.3.89
   DUMP + H2O → Deoxyuridine + Phosphate  (periplasm)
   Genes: ushA [ECD_00431] or aphA [ECD_03927]
   Rhea 29358, 29355; KEGG R02102; MetaNetX MNXR102028

114. 5'-nucleotidase (UMP), EC 3.1.3.5
   H2O + UMP → Phosphate + Uridine  (periplasm)
   Genes: ushA [ECD_00431] or aphA [ECD_03927]
   Rhea 29362, 29360; KEGG R00963; MetaNetX MNXR102032

115. 5'-nucleotidase (dCMP), EC 3.1.3.5, 3.1.3.89
   DCMP + H2O → Deoxycytidine + Phosphate  (periplasm)
   Genes: ushA [ECD_00431] or aphA [ECD_03927]
   Rhea 29364, 29365; KEGG R01664; MetaNetX MNXR102033

116. 5'-nucleotidase (CMP), EC 3.1.3.5, 3.1.3.91
   CMP + H2O → Cytidine + Phosphate  (cytosol)
   Genes: surE [ECD_02594]
   Rhea 29370, 29368; KEGG R00511; MetaNetX MNXR102034

117. Cytidine kinase (GTP), EC 2.7.1.48, 2.7.1.213
   Cytidine + GTP → CMP + GDP + H+  (cytosol)
   Genes: udk [ECD_01972]
   Rhea 28165, 28164; KEGG R00517; MetaNetX MNXR97042

118. Cytidine deaminase, EC 3.5.4.5
   Cytidine + H2O + H+ → Ammonium + Uridine  (cytosol)
   Genes: cdd [ECD_02072]
   Rhea 16069, 16070; KEGG R01878; MetaNetX MNXR97039

119. Ribonucleoside-diphosphate reductase (ADP), EC 1.17.4.1
   ADP + Reduced thioredoxin → DADP + H2O + Oxidized thioredoxin  (cytosol)
   Genes: ((nrdA [ECD_02160] and nrdB [ECD_02161]) and trxC [ECD_02476]) or ((nrdA [ECD_02160] and nrdB [ECD_02161]) and trxA [ECD_03659])
   KEGG R02017; MetaNetX MNXR104060

120. Deoxyadenylate kinase, EC 2.7.4.11, 2.7.4.13, 2.7.4.3
   ATP + DAMP ⇌ ADP + DADP  (cytosol)
   Genes: adk [ECD_00425]
   Rhea 23100, 23103; KEGG R01547; MetaNetX MNXR96117

121. Nucleoside-diphosphate kinase (ATP:dADP), EC 2.7.4.6
   ATP + DADP ⇌ ADP + DATP  (cytosol)
   Genes: adk [ECD_00425] or ndk [ECD_02410]
   Rhea 27675, 27674; KEGG R01137; MetaNetX MNXR101940

122. DATP amine hydrolysis (spontaneous)
   DATP + H2O + H+ → DITP(4-) + Ammonium  (cytosol)
   Genes: none (spontaneous)
   MetaNetX MNXR97174

123. Nucleoside-triphosphatase (dITP)
   DITP(4-) + H2O → DIDP; 2'-deoxyinosine-5'-diphosphate(3-) + H+ + Phosphate  (cytosol)
   Genes: yjjX [ECD_04270]
   Rhea 30862, 30860; MetaNetX MNXR102040

124. Nucleoside triphosphate pyrophosphorylase (ditp), EC 3.6.1.66, 3.6.1.-
   DITP(4-) + H2O → DIMP C10H12N4O7P + H+ + Diphosphate  (cytosol)
   Genes: yggV [ECD_02784]
   Rhea 28343, 28342; KEGG R03531; MetaNetX MNXR102050

125. 5'-nucleotidase (dIMP)
   DIMP C10H12N4O7P + H2O → Deoxyinosine + Phosphate  (cytosol)
   Genes: yfbR [ECD_02216] or surE [ECD_02594]
   Rhea 29386, 29384; MetaNetX MNXR102031

126. Nucleoside triphosphate pyrophosphorylase (datp), EC 3.6.1.19, 3.6.1.9
   DATP + H2O → DAMP + H+ + Diphosphate  (cytosol)
   Genes: mazG [ECD_02626] or ntpA [ECD_01836]
   Rhea 28336, 28337; MetaNetX MNXR97173

127. 5'-nucleotidase (dAMP), EC 3.1.3.5, 3.1.3.89
   DAMP + H2O → Deoxyadenosine + Phosphate  (cytosol)
   Genes: yfbR [ECD_02216] or surE [ECD_02594]
   Rhea 29371, 29374; KEGG R02088; MetaNetX MNXR102036

128. Deoxyadenosine deaminase, EC 3.5.4.4
   Deoxyadenosine + H2O + H+ → Deoxyinosine + Ammonium  (cytosol)
   Genes: add [ECD_01592]
   Rhea 28193, 28190; KEGG R02556; MetaNetX MNXR97076

129. Ribonucleoside-diphosphate reductase (ADP) (glutaredoxin)
   ADP + Glutaredoxin (reduced) → DADP + Glutaredoxin (oxidized) + H2O  (cytosol)
   Genes: (grxB [ECD_01060] and (nrdE [ECD_02531] and nrdF [ECD_02532])) or (grxC [ECD_03468] and (nrdE [ECD_02531] and nrdF [ECD_02532])) or (ydhD [ECD_01624] and (nrdE [ECD_02531] and nrdF [ECD_02532])) or (grxA [ECD_00854] and (nrdE [ECD_02531] and nrdF [ECD_02532]))
   MetaNetX MNXR104061

130. Ribonucleoside-diphosphate reductase (GDP), EC 1.17.4.1
   GDP + Reduced thioredoxin → DGDP + H2O + Oxidized thioredoxin  (cytosol)
   Genes: ((nrdA [ECD_02160] and nrdB [ECD_02161]) and trxA [ECD_03659]) or ((nrdA [ECD_02160] and nrdB [ECD_02161]) and trxC [ECD_02476])
   KEGG R02019; MetaNetX MNXR104062

131. Deoxyguanylate kinase (dGMP:ATP), EC 2.7.4.13, 2.7.4.12, 2.7.4.8
   ATP + DGMP ⇌ ADP + DGDP  (cytosol)
   Genes: gmk [ECD_03505]
   Rhea 12697, 12699; KEGG R02090; MetaNetX MNXR97320

132. Nucleoside-diphosphate kinase (ATP:dGDP), EC 2.7.4.6
   ATP + DGDP ⇌ ADP + DGTP  (cytosol)
   Genes: adk [ECD_00425] or ndk [ECD_02410]
   Rhea 27692, 27690; KEGG R01857; MetaNetX MNXR96118

133. Nucleoside triphosphate pyrophosphorylase (dgtp), EC 3.6.1.-, 3.6.1.19, 3.6.1.9
   DGTP + H2O → DGMP + H+ + Diphosphate  (cytosol)
   Genes: mutT [ECD_00100] or mazG [ECD_02626]
   Rhea 28364, 28363; KEGG R01855; MetaNetX MNXR102049

134. 5'-nucleotidase (dGMP), EC 3.1.3.5, 3.1.3.89
   DGMP + H2O → Deoxyguanosine + Phosphate  (cytosol)
   Genes: yfbR [ECD_02216] or surE [ECD_02594]
   Rhea 29382, 29380; KEGG R01968; MetaNetX MNXR102038

135. Nucleoside triphosphate tripolyhydrolase, EC 3.1.5.1
   DGTP + H2O → Deoxyguanosine + Inorganic triphosphate  (cytosol)
   Genes: dgt [ECD_00159]
   Rhea 15196, 15195; KEGG R01856; MetaNetX MNXR102057

136. Ribonucleoside-diphosphate reductase (GDP) (glutaredoxin)
   GDP + Glutaredoxin (reduced) → DGDP + Glutaredoxin (oxidized) + H2O  (cytosol)
   Genes: (grxA [ECD_00854] and (nrdE [ECD_02531] and nrdF [ECD_02532])) or (grxC [ECD_03468] and (nrdE [ECD_02531] and nrdF [ECD_02532])) or (grxB [ECD_01060] and (nrdE [ECD_02531] and nrdF [ECD_02532])) or (ydhD [ECD_01624] and (nrdE [ECD_02531] and nrdF [ECD_02532]))
   MetaNetX MNXR104063

137. Ribonucleoside-diphosphate reductase (UDP), EC 1.17.4.1
   Reduced thioredoxin + UDP → DUDP + H2O + Oxidized thioredoxin  (cytosol)
   Genes: ((nrdA [ECD_02160] and nrdB [ECD_02161]) and trxA [ECD_03659]) or ((nrdA [ECD_02160] and nrdB [ECD_02161]) and trxC [ECD_02476])
   KEGG R02018; MetaNetX MNXR104066

138. Ribonucleoside-diphosphate reductase (UDP) (glutaredoxin)
   Glutaredoxin (reduced) + UDP → DUDP + Glutaredoxin (oxidized) + H2O  (cytosol)
   Genes: (grxA [ECD_00854] and (nrdE [ECD_02531] and nrdF [ECD_02532])) or (grxB [ECD_01060] and (nrdE [ECD_02531] and nrdF [ECD_02532])) or (grxC [ECD_03468] and (nrdE [ECD_02531] and nrdF [ECD_02532])) or (ydhD [ECD_01624] and (nrdE [ECD_02531] and nrdF [ECD_02532]))
   MetaNetX MNXR104067

139. Ribonucleoside-triphosphate reductase (ATP) (flavodoxin)
   ATP + 2 Flavodoxin reduced + 2 H+ → DATP + 2 Flavodoxin semi oxidized + H2O  (cytosol)
   Genes: (fldA [ECD_00641] and fpr [ECD_03809] and nrdD [ECD_04106] and nrdG [ECD_04105]) or (fldB [ECD_02727] and fpr [ECD_03809] and nrdD [ECD_04106] and nrdG [ECD_04105]) or (fldA [ECD_00641] and nrdD [ECD_04106]) or (fldB [ECD_02727] and nrdD [ECD_04106])
   MetaNetX MNXR104072

140. Ribonucleoside-triphosphate reductase (GTP) (flavodoxin)
   2 Flavodoxin reduced + GTP + 2 H+ → DGTP + 2 Flavodoxin semi oxidized + H2O  (cytosol)
   Genes: (fldA [ECD_00641] and fpr [ECD_03809] and nrdD [ECD_04106] and nrdG [ECD_04105]) or (fldB [ECD_02727] and fpr [ECD_03809] and nrdD [ECD_04106] and nrdG [ECD_04105]) or (fldA [ECD_00641] and nrdD [ECD_04106]) or (fldB [ECD_02727] and nrdD [ECD_04106])
   MetaNetX MNXR104075